vanillin and vanillate degradation I (MetaCyc pathway)

3 reactions in ModelSEED biochemistry, ordered through shared intermediates.

1. H2O + NAD + Vanillin => NADH + 2 H+ + Vanillate
  vanillin:NAD oxidoreductase, rxn03969; EC 1.2.1.67; dG'0 -8.5 +/- 0.4 kcal/mol (eQuilibrator)
2. Vanillate + THF-GLU-N <=> Protocatechuate
  vanillate O-demethylase, rxn45294
3. Protocatechuate + 5-Methyltetrahydrofolate => Tetrahydrofolate + Vanillate
  RXN-2.c, rxn23757

Classes: Vanillin Degradation; Aromatic Compound Degradation; Degradation/Utilization/Assimilation

Contained in: superpathway of vanillin and vanillate degradation